difenoconazole
Homo sapiens, Comparative Toxicogenomics Database, MeSH C115058

Difenoconazole results in increased expression of mRNA:
- ANXA10, CYP1A1, S100P (PMID 32194361)
- CYP1A2, CYP2B6, CYP3A4 (PMID 33575850)
- FOLH1 (PMID 12711008)

Difenoconazole results in decreased expression of mRNA:
- ARG1, CYP7A1, G6PC1 (PMID 32194361)
- KLK3, NKX3-1, PMEPA1 (PMID 12711008)

Difenoconazole binds to protein:
- CAT, PGR, RORA (PMID 32278787)
- CYP2C9 (PMID 29621561)

Difenoconazole results in decreased expression of protein:
- CYP2C19, CYP7A1 (PMID 32194361)

Difenoconazole affects the expression of mRNA:
- AR (PMID 12711008)

Difenoconazole binds to protein alternative form:
- CYP2C9 (PMID 29621561)

Difenoconazole results in decreased activity of protein:
- HSD3B1 (PMID 36965607)

Difenoconazole results in increased expression of protein:
- S100P (PMID 32194361)

Interactions in context:
- [difenoconazole co-treated with fludioxonil] results in decreased expression of ACOX1 mRNA (PMID 33575850)
- [difenoconazole co-treated with fludioxonil] results in decreased expression of ACOX2 mRNA (PMID 33575850)
- [difenoconazole co-treated with fludioxonil] results in increased expression of CYP1A1 mRNA (PMID 33575850)
- [difenoconazole co-treated with fludioxonil] results in increased expression of CYP1A2 mRNA (PMID 33575850)
- [difenoconazole co-treated with fludioxonil] results in increased expression of CYP2B6 mRNA (PMID 33575850)
- [difenoconazole co-treated with fludioxonil] results in decreased expression of MLXIPL mRNA (PMID 33575850)
- [difenoconazole co-treated with fludioxonil] results in decreased expression of NR1I2 mRNA (PMID 33575850)
- [difenoconazole co-treated with fludioxonil] results in decreased expression of NR1I3 mRNA (PMID 33575850)
- difenoconazole inhibits the reaction [Thyroxine binds to TTR protein] (PMID 39365753)

Effects on cell and tissue processes:
- difenoconazole affects androgen receptor signaling pathway, in Cell Line (PMID 39365753)
- difenoconazole results in increased cellular response to DNA damage stimulus, in HCT116 Cells (PMID 19591892)
- difenoconazole affects intracellular estrogen receptor signaling pathway, in Cell Line (PMID 39365753)
- difenoconazole results in increased positive regulation of cell death, in Trophoblasts, Cells, Cultured (PMID 40434365)
- difenoconazole affects regulation of steroid biosynthetic process, in Adrenal Cortex, Cell Line, Tumor (PMID 26781511)
- difenoconazole affects triglyceride metabolic process, in Liver, Cell Line, Tumor (PMID 32810590)
- difenoconazole affects triglyceride metabolic process, in Liver, Cell Line (PMID 33575850)
- [difenoconazole affects triglyceride metabolic process] which results in increased abundance of Triglycerides, in Liver, Cell Line, Tumor (PMID 32810590)
- [difenoconazole affects triglyceride metabolic process] which results in increased abundance of Triglycerides, in Liver, Cell Line (PMID 33575850)
- fludioxonil promotes the reaction [[difenoconazole affects triglyceride metabolic process] which results in increased abundance of Triglycerides], in Liver, Cell Line (PMID 33575850)
